MNXR135996: ribonucleoside-triphosphate reductase (CTP) (flavodoxin)

Reaction: CTP (MNXM1103718) + Flavodoxin reduced (MNXM6271) = dCTP (MNXM360) + flavodoxin (oxidized) (MNXM6270) + H2O (WATER)
Not balanced or not checked.
Compounds:
- CTP (MNXM1103718; chebi:37563), C9H12N3O14P3, charge -4, SMILES NC1=NC(=O)N([C@@H]2O[C@H](COP(=O)([O-])OP(=O)([O-])OP(=O)([O-])[O-])[C@@H](O)[C@H]2O)C=C1
- Flavodoxin reduced (MNXM6271; biggM:flxr)
- dCTP (MNXM360; chebi:61481), C9H12N3O13P3, charge -4, SMILES NC1=NC(=O)N([C@H]2C[C@H](O)[C@@H](COP(=O)([O-])OP(=O)([O-])OP(=O)([O-])[O-])O2)C=C1
- flavodoxin (oxidized) (MNXM6270; seedM:cpd15464)
- H2O (WATER; mnx:WATER), H2O, charge 0, SMILES [H]O[H]

The same reaction in each source database:
- ModelSEED rxn09237 (ribonucleoside-triphosphate reductase (CTP) (flavodoxin); RNTR3c): CTP + flavodoxin (reduced) = H2O + dCTP + flavodoxin (oxidized)
